# Cyproheptadine H1-Antihistamine Blood Vessel Constriction Action Pathway (SMP0174983, PW176670)

Organism: Homo sapiens
Category: Metabolite Pathway / Drug Action

## Proteins
Protein kinase C alpha type (PRKCA, P17252); Histamine H1 receptor (HRH1, P35367); Nitric oxide synthase, endothelial (NOS3, P29474); Voltage-dependent P/Q-type calcium channel subunit alpha-1A (CACNA1A, O00555); Voltage-dependent L-type calcium channel subunit beta-1 (CACNB1, Q02641); Voltage-dependent calcium channel subunit alpha-2/delta-2 (CACNA2D2, Q9NY47); Inositol 1,4,5-trisphosphate receptor type 1 (ITPR1, Q14643); Myosin light chain 3 (MYL3, P08590); Calmodulin-1 (CALM1, P0DP23); Myosin light chain kinase, smooth muscle (MYLK, Q15746); Phospholipase; Calmodulin

## Genes in the diagram
GNAQ, PLCB1, PPP1CB

## Compounds and other labels in the diagram
Activation; Calcium; Citrulline; Cyproheptadine; diacylglycerol; FAD; Flavin Mononucleotide; Histamine; Hydrogen Ion; Inhibition; Inositol 1,4,5-trisphosphate; L-Arginine; Magnesium; Manganese; NADP; NADPH; Nitric oxide; Oxygen; Phosphatidylinositol 4,5-bisphosphate; Protein; Tetrahydrobiopterin; Water

## Summary
Cyproheptadine is a first-generation ethanolamine H1-antihistamine. H1-antihistamines interfere with the agonist action of histamine at the H1 receptor and are administered to attenuate inflammatory process in order to treat conditions such as allergic rhinitis, allergic conjunctivitis, and urticaria. H1-antihistamines act on H1 receptors in T-cells to inhibit the immune response, in blood vessels to constrict dilated blood vessels, and in smooth muscles of lungs and intestines to relax those muscles. Allergies causes blood vessel dilation which causes swelling (edema) and fluid leakage. Cyproheptadine inhibits the H1 histamine receptor on blood vessel endothelial cells. This normally activates the Gq signalling cascade which activates phospholipase C which catalyzes the production of Inositol 1,4,5-trisphosphate (IP3) and Diacylglycerol (DAG). Because of the inhibition, IP3 doesn't activate the release of calcium from the sarcoplasmic reticulum, and DAG doesn't activate the release of calcium into the cytosol of the endothelial cell. This causes a low concentration of calcium in the cytosol, and it, therefore, cannot bind to calmodulin. Calcium bound calmodulin is required for the activation of the calmodulin-binding domain of nitric oxide synthase. The inhibition of nitric oxide synthesis prevents the activation of myosin light chain phosphatase. This causes an accumulation of myosin light chain-phosphate which causes the muscle to contract and the blood vessel to constrict, decreasing the swelling and fluid leakage from the blood vessels caused by allergens.

## References
PMID 22035879, PMID 7913608, PMID 2174351, PMID 26499181, PMID 2890562, PMID 6701456, PMID 6387510, PMID 4074605, PMID 6449094, PMID 29126136, PMID 6385987, PMID 7925473, PMID 12508121, PMID 3417683, PMID 3357795, PMID 2789520, PMID 11118617